Left side:
- (E)-4-hydroxynon-2-enal: CHEBI:58968; formula C9H16O2, charge 0; SMILES CCCCCC(O)/C=C/C=O
- NAD(+) [NAD(1−)]: CHEBI:57540; formula C21H26N7O14P2, charge -1; SMILES NC(=O)c1ccc[n+]([C@@H]2O[C@H](COP(=O)([O-])OP(=O)([O-])OC[C@H]3O[C@@H](n4cnc5c(N)ncnc54)[C@H](O)[C@@H]3O)[C@@H](O)[C@H]2O)c1
- H2O [water]: CHEBI:15377; formula H2O, charge 0; SMILES O
Right side:
- (E)-4-hydroxynon-2-enoate: CHEBI:142920; formula C9H15O3, charge -1; SMILES CCCCCC(O)/C=C/C(=O)[O-]
- NADH [NADH(2−)]: CHEBI:57945; formula C21H27N7O14P2, charge -2; SMILES NC(=O)C1=CN([C@@H]2O[C@H](COP(=O)([O-])OP(=O)([O-])OC[C@H]3O[C@@H](n4cnc5c(N)ncnc54)[C@H](O)[C@@H]3O)[C@@H](O)[C@H]2O)C=CC1
- 2 x H(+) [hydron]: CHEBI:15378; formula H, charge 1; SMILES [H+]
Reaction SMILES (left to right): [H]C(=O)/C=C/C(O)CCCCC.NC(=O)C1=CC=C[N+]([C@@H]2O[C@H](COP(=O)([O-])OP(=O)([O-])OC[C@H]3O[C@@H](N4C=NC5=C4N=CN=C5N)[C@H](O)[C@@H]3O)[C@@H](O)[C@H]2O)=C1.[H]O[H]>>CCCCCC(O)/C=C/C(=O)[O-].NC(=O)C1=CN([C@@H]2O[C@H](COP(=O)([O-])OP(=O)([O-])OC[C@H]3O[C@@H](N4C=NC5=C4N=CN=C5N)[C@H](O)[C@@H]3O)[C@@H](O)[C@H]2O)C=CC1.[H+].[H+]
Status: approved, chemically balanced.

Enzymes curated in Swiss-Prot (37 proteins, 14 organisms):
- Homo sapiens (Human): ALDH1A1, Aldehyde dehydrogenase 1A1 (P00352; physiological direction left-to-right; experimental; PMID:12941160, PMID:15623782, PMID:19296407, PMID:22339434); ALDH2, Aldehyde dehydrogenase, mitochondrial (P05091; physiological direction left-to-right; experimental; PMID:22339434); ALDH1B1, Aldehyde dehydrogenase family 1 member B1, mitochondrial (P30837; physiological direction left-to-right; experimental; PMID:20616185); ALDH3A1, Aldehyde dehydrogenase 3A1 (P30838; physiological direction left-to-right; experimental; PMID:22339434); ALDH3B1, Aldehyde dehydrogenase family 3 member B1 (P43353; physiological direction left-to-right; experimental; PMID:17382292); ALDH7A1, Alpha-aminoadipic semialdehyde dehydrogenase (P49419; physiological direction left-to-right; experimental; PMID:21338592, PMID:40233740)
- Oryctolagus cuniculus (Rabbit): ALDH1A1, Aldehyde dehydrogenase 1A1 (Q8MI17; physiological direction left-to-right; experimental; PMID:12941160)
- Bos taurus (Bovine): ALDH2, Aldehyde dehydrogenase, mitochondrial (P20000; physiological direction left-to-right; by similarity); ALDH3A1, Aldehyde dehydrogenase 3A1 (P30907; physiological direction left-to-right; by similarity); ALDH1A1, Aldehyde dehydrogenase 1A1 (P48644; physiological direction left-to-right; by similarity); ALDH1B1, Aldehyde dehydrogenase family 1 member B1, mitochondrial (P52476; physiological direction left-to-right; by similarity); ALDH3B1, Aldehyde dehydrogenase family 3 member B1 (Q1JPA0; physiological direction left-to-right; by similarity); ALDH7A1, Alpha-aminoadipic semialdehyde dehydrogenase (Q2KJC9; physiological direction left-to-right; by similarity)
- Canis lupus familiaris (Dog) (Canis familiaris): ALDH3A1, Aldehyde dehydrogenase 3A1 (A3RF36; physiological direction left-to-right; by similarity)
- Danio rerio (Zebrafish) (Brachydanio rerio): aldh7a1, Alpha-aminoadipic semialdehyde dehydrogenase (A0A8M1PLI9; physiological direction left-to-right; by similarity)
- Equus caballus (Horse): ALDH2, Aldehyde dehydrogenase, mitochondrial (P12762; physiological direction left-to-right; by similarity); ALDH1A1, Aldehyde dehydrogenase 1A1 (P15437; physiological direction left-to-right; by similarity)
- Gallus gallus (Chicken): ALDH1A1, Aldehyde dehydrogenase 1A1 (P27463; physiological direction left-to-right; by similarity)
- Macaca fascicularis (Crab-eating macaque) (Cynomolgus monkey): ALDH1A1, Aldehyde dehydrogenase 1A1 (Q8HYE4; physiological direction left-to-right; by similarity)
- Mesocricetus auratus (Golden hamster): ALDH2, Aldehyde dehydrogenase, mitochondrial (P81178; physiological direction left-to-right; by similarity); ALDH1A1, Aldehyde dehydrogenase 1A1 (P86886; physiological direction left-to-right; by similarity)
- Mus musculus (Mouse): Aldh1a1, Aldehyde dehydrogenase 1A1 (P24549; physiological direction left-to-right; by similarity); Aldh2, Aldehyde dehydrogenase, mitochondrial (P47738; physiological direction left-to-right; by similarity); Aldh3a1, Aldehyde dehydrogenase 3A1 (P47739; physiological direction left-to-right; by similarity); Aldh3b1, Aldehyde dehydrogenase family 3 member B1 (Q80VQ0; physiological direction left-to-right; by similarity); Aldh1b1, Aldehyde dehydrogenase family 1 member B1, mitochondrial (Q9CZS1; physiological direction left-to-right; by similarity); Aldh7a1, Alpha-aminoadipic semialdehyde dehydrogenase (Q9DBF1; physiological direction left-to-right; by similarity)
- Ovis aries (Sheep): ALDH1A1, Aldehyde dehydrogenase 1A1 (P51977; physiological direction left-to-right; by similarity)
- Pongo abelii (Sumatran orangutan) (Pongo pygmaeus abelii): ALDH1B1, Aldehyde dehydrogenase family 1 member B1, mitochondrial (Q5R6B5; physiological direction left-to-right; by similarity); ALDH2, Aldehyde dehydrogenase, mitochondrial (Q5RF00; physiological direction left-to-right; by similarity)
- Rattus norvegicus (Rat): Aldh3a1, Aldehyde dehydrogenase 3A1 (P11883; physiological direction left-to-right; by similarity); Aldh2, Aldehyde dehydrogenase, mitochondrial (P11884; physiological direction left-to-right; by similarity); Aldh1a1, Aldehyde dehydrogenase 1A1 (P51647; physiological direction left-to-right; by similarity); Aldh3b1, Aldehyde dehydrogenase family 3 member B1 (Q5XI42; physiological direction left-to-right; by similarity); Aldh7a1, Alpha-aminoadipic semialdehyde dehydrogenase (Q64057; physiological direction left-to-right; by similarity); Aldh1b1, Aldehyde dehydrogenase family 1 member B1, mitochondrial (Q66HF8; physiological direction left-to-right; by similarity)
- Sus scrofa (Pig): ALDH2, Aldehyde dehydrogenase, mitochondrial (Q2XQV4; physiological direction left-to-right; by similarity)

Literature: PMID:21338592, PMID:12941160, PMID:19296407

These participants make up RHEA:67248: (E)-4-hydroxynon-2-enal + NAD(+) + H2O = (E)-4-hydroxynon-2-enoate + NADH + 2 H(+)
Gene Ontology function: GO:0052814 medium-chain fatty aldehyde dehydrogenase (NAD+) activity
Specific form of: a medium-chain fatty aldehyde + NAD(+) + H2O = a medium-chain fatty acid + NADH + 2 H(+) (RHEA:69763)
